# 4-O-beta-D-Glucosyl-4-hydroxycinnamate
KEGG compound C04415

Properties:
* Formula: C15H18O8
* Exact mass: 326.1002
* Mol weight: 326.2986

Reactions:
* UDP-glucose + 4-Coumarate <=> UDP + 4-O-beta-D-Glucosyl-4-hydroxycinnamate (R02951, EC 2.4.1.126)

Cross-references:
* PubChem: 7047
* ChEBI: 17335 47893
* NIKKAJI: J418.343F
